Target: heparanase
Class: enzyme
Family: Glycosidases
Genes: human HPSE; mouse Hpse; rat Hpse

Ligands:
1. pixatimod (inhibitor, inhibition; pKi 8.2; human; PMID 22458531)